One subsystem of Recon3D flux-consistent model, a genome-scale metabolic model of Homo sapiens, version 3.01: 14 reactions and 18 genes.

1. D-Galactose:NADP+ 1-Oxidoreductase, EC 1.1.1.21
   H+ + NADPH + D-Galactose <=> NADP+ + Galactitol  (cytosol)
   Genes: AKR1B1 or AKR1A1 or AKR1A1
   Evidence: PMID 12704219

2. Ketohexokinase (D-Tagatose), EC 2.7.1.3
   ATP + D-Tagatose => H+ + ADP + D-Tagatose 1-Phosphate  (cytosol)
   Genes: KHK or KHK
   Evidence: PMID 2996495, 6284103, 6298387

3. D-Tagatose 1-Phosphate D-Glyceraldehyde-3-Phosphate-Lyase, EC 4.1.2.13
   D-Tagatose 1-Phosphate <=> Dihydroxyacetone Phosphate + D-Glyceraldehyde  (cytosol)
   Genes: ALDOB
   Evidence: PMID 2996495, 6284103, 6298387

4. Fructose-Bisphosphate Aldolase, EC 4.1.2.13
   D-Tagatofuranose 6-Phosphate <=> Dihydroxyacetone Phosphate + D-Glyceraldehyde  (cytosol)
   Genes: ALDOC or ALDOB or ALDOA

5. B-Galactosidase, Extracellular, EC 3.2.1.23
   H2O + Lactose => D-Glucose + D-Galactose  (extracellular space)
   Genes: LCT or GLB1
   Evidence: PMID 5774109
   Note: Some enzymes in this group hydrolyse a-L-arabinosides; some animal enzymes also hydrolyse b-D-fucosides and b-D-glucosides; cf. EC 3.2.1.108 lactase

6. Sucrose Hydrolyzing Enxyme, Extracellular, EC 3.2.1.26
   H2O + Sucrose => D-Glucose + D-Fructose  (extracellular space)
   Genes: SI or MGAM
   Evidence: PMID 1560017, 3143729

7. UDPgalactose:D-Glucose 4-Beta-D-Galactosyltransferase, Golgi Apparatus, EC 2.4.1.22
   Uridine-5'-Diphosphate-D-Galactose + D-Glucose => H+ + Uridine Diphosphate + Lactose  (Golgi apparatus)
   Genes: (LALBA and B4GALT1) or B4GALT2 or B4GALT2
   Evidence: PMID 11419947

8. Galactokinase, EC 2.7.1.6
   ATP + D-Galactose => H+ + ADP + (2R,3R,4S,5R,6R)-3,4,5-Trihydroxy-6-(Hydroxymethyl)Oxan-2-Yl Phosphate  (cytosol)
   Genes: GALK1 or GALK2 or GALK2
   Evidence: PMID 4371022
   Note: INVALID ECO TERM: IFH

9. Galactose-1-Phosphate Uridylyltransferase, EC 2.7.7.12
   H+ + Uridine-5'-TrIphosphate + (2R,3R,4S,5R,6R)-3,4,5-Trihydroxy-6-(Hydroxymethyl)Oxan-2-Yl Phosphate <=> Uridine-5'-Diphosphate-D-Galactose + Diphosphate  (cytosol)
   Genes: GALT or GALT or GALT
   Evidence: PMID 1427861

10. UDPglucose 4-Epimerase, EC 5.1.3.2
   Uridine-5'-Diphosphate-Glucose <=> Uridine-5'-Diphosphate-D-Galactose  (cytosol)
   Genes: GALE or GALE
   Evidence: PMID 11117433
   Note: used yeast system to overexpress gene to determine mutant  kinetic properties

11. UDPglucose-Hexose-1-Phosphate Uridylyltransferase, EC 2.7.7.12
   Uridine-5'-Diphosphate-Glucose + (2R,3R,4S,5R,6R)-3,4,5-Trihydroxy-6-(Hydroxymethyl)Oxan-2-Yl Phosphate <=> Uridine-5'-Diphosphate-D-Galactose + D-Glucose 1-Phosphate  (cytosol)
   Genes: GALT or GALT or GALT
   Evidence: PMID 12923184

12. UTP-Glucose-1-Phosphate Uridylyltransferase, EC 2.7.7.9
   H+ + D-Glucose 1-Phosphate + Uridine-5'-TrIphosphate <=> Diphosphate + Uridine-5'-Diphosphate-Glucose  (cytosol)
   Genes: UGP2 or UGP2
   Evidence: PMID 9119383

13. Lactose: (Acceptor) 3-Oxidoreductase, EC 1.1.99.13
   NAD+ + Lactose <=> H+ + 3-Ketolactose + NADH  (extracellular space)

14. Ketohexokinase, EC 2.7.1.3
   ATP + D-Tagatose => H+ + ADP + D-Tagatofuranose 6-Phosphate  (cytosol)
   Genes: KHK

Subsystem: Galactose metabolism